Reaction: dichloroacetate = dichloroacetyl chloride
Not balanced or not checked.
Compounds:
- dichloroacetate (MNXM5126; chebi:28240), C2HCl2O2, charge -1, SMILES O=C([O-])C(Cl)Cl
- dichloroacetyl chloride (MNXM7297; chebi:34688), C2HCl3O, charge 0, SMILES O=C(Cl)C(Cl)Cl

The same reaction in each source database:
- KEGG: Dichloroacetyl chloride <=> Dichloroacetate
- ModelSEED: Dichloroacetyl chloride = Dichloroacetate

Names: R07103

Source identifiers: KEGG R07103, ModelSEED rxn04906
MetaNetX MNXR110811
